L-valine biosynthesis in Mycobacterium tuberculosis (strain ATCC 25618 / H37Rv)

Class: Amino-acid biosynthesis

Sub-pathway: L-valine from pyruvate
Step 1 of 4: Acetolactate synthase large subunit IlvB1, gene ilvB1 (Rv3003c), UniProt P9WG41, EC 2.2.1.6
  2 pyruvate + H(+) = (2S)-2-acetolactate + CO2 [RHEA:25249] PMID:20884690
  Cofactors: Mg(2+), thiamine diphosphate
  Regulation: Inhibited by valine, sulfometuron methyl (SM), sulfonylureas (SU) and imidazolinones (IM). Pyrazosulfuron ethyl (PSE), promisulfuron methyl (PSM), sulfometuron methyl (SMM), metsulfuron methyl (MSM), and chlorimuron ethyl (CE) inhibited more than 80% of the activity.
Step 1 of 4: Putative acetolactate synthase large subunit IlvB2, gene ilvB2 (Rv3470c), UniProt O06335, EC 2.2.1.6
  2 pyruvate + H(+) = (2S)-2-acetolactate + CO2 [RHEA:25249]
  Cofactors: Mg(2+), thiamine diphosphate
Step 1 of 4: Acetolactate synthase large subunit IlvG, gene ilvG (Rv1820), UniProt P9WG39, EC 2.2.1.6
  2 pyruvate + H(+) = (2S)-2-acetolactate + CO2 [RHEA:25249] PMID:20884690
  Cofactors: Mg(2+), thiamine diphosphate
Step 1 of 4: Putative acetolactate synthase small subunit, gene ilvH (Rv3002c), UniProt P9WKJ3, EC 2.2.1.6
  2 pyruvate + H(+) = (2S)-2-acetolactate + CO2 [RHEA:25249]
Step 1 of 4: Putative acetolactate synthase large subunit IlvX, gene ilvX (Rv3509c), UniProt O53554, EC 2.2.1.6
  2 pyruvate + H(+) = (2S)-2-acetolactate + CO2 [RHEA:25249]
  Cofactors: Mg(2+), thiamine diphosphate
  Function: Catalyzes the conversion of 2 pyruvate molecules into acetolactate in the first common step of the biosynthetic pathway of the branched-amino acids such as leucine, isoleucine, and valine.
Step 2 of 4: Ketol-acid reductoisomerase (NADP(+)), gene ilvC (Rv3001c), UniProt P9WKJ7, EC 1.1.1.86
  (2R)-2,3-dihydroxy-3-methylbutanoate + NADP(+) = (2S)-2-acetolactate + NADPH + H(+) [RHEA:22068] PMID:26876563
  (2R,3R)-2,3-dihydroxy-3-methylpentanoate + NADP(+) = (S)-2-ethyl-2-hydroxy-3-oxobutanoate + NADPH + H(+) [RHEA:13493]
  Cofactors: Mg(2+)
  Regulation: Inhibited by N-hydroxy-N-isopropyloxamate (IpOHA).
  Function: Involved in the biosynthesis of branched-chain amino acids (BCAA). Catalyzes an alkyl-migration followed by a ketol-acid reduction of (S)-2-acetolactate (S2AL) to yield (R)-2,3-dihydroxy-isovalerate. In the isomerase reaction, S2AL is rearranged via a Mg-dependent methyl migration to produce 3-hydroxy-3-methyl-2-ketobutyrate (HMKB). In the reductase reaction, this 2-ketoacid undergoes a metal-dependent reduction by NADPH to yield (R)-2,3-dihydroxy-isovalerate. It is also able to use 3-hydroxypyruvate (HP).
  Evidence for the pathway: by sequence model
Step 3 of 4: Dihydroxy-acid dehydratase, gene ilvD (Rv0189c), UniProt P9WKJ5, EC 4.2.1.9
  (2R)-2,3-dihydroxy-3-methylbutanoate => 3-methyl-2-oxobutanoate + H2O [RHEA:24809] PMID:31315931
  (2R,3R)-2,3-dihydroxy-3-methylpentanoate => (S)-3-methyl-2-oxopentanoate + H2O [RHEA:27694]
  Cofactors: [2Fe-2S] cluster, Mg(2+)
  Regulation: Is competitively inhibited by aspterric acid in vitro, which is thus a potential new lead compound for the design of novel anti-TB drugs.
  Function: Functions in the biosynthesis of branched-chain amino acids. Catalyzes the dehydration of (2R,3R)-2,3-dihydroxy-3-methylpentanoate (2,3-dihydroxy-3-methylvalerate) into 2-oxo-3-methylpentanoate (2-oxo-3-methylvalerate) and of (2R)-2,3-dihydroxy-3-methylbutanoate (2,3-dihydroxyisovalerate) into 2-oxo-3-methylbutanoate (2-oxoisovalerate), the penultimate precursor to L-isoleucine and L-valine, respectively. Is specific for the (R) isomer of 2,3-dihydroxy-3-methylbutanoate, with no catalytic activity against the (S) isomer.
  Evidence for the pathway: curator inference (PMID:31315931)
Step 4 of 4: Branched-chain-amino-acid aminotransferase, gene ilvE (Rv2210c), UniProt P9WQ75, EC 2.6.1.42
  L-leucine + 2-oxoglutarate = 4-methyl-2-oxopentanoate + L-glutamate [RHEA:18321]
  L-isoleucine + 2-oxoglutarate = (S)-3-methyl-2-oxopentanoate + L-glutamate [RHEA:24801]
  L-valine + 2-oxoglutarate = 3-methyl-2-oxobutanoate + L-glutamate [RHEA:24813]
  Cofactors: pyridoxal 5'-phosphate
  Regulation: Inhibited by ammonium sulfate at millimolar concentrations and by O-benzylhydroxylamine (Obe).
